Reactions recorded in ECMDB (Escherichia coli K-12 MG1655)

L-Malic acid + Ubiquinone-8 => Oxalacetic acid + Ubiquinol-8 (PMID 21988831)
L-Malic acid + Menaquinone 8 => Menaquinol 8 + Oxalacetic acid (PMID 21988831)
2-Octaprenyl-6-hydroxyphenol + S-Adenosylmethionine => 2-Octaprenyl-6-methoxyphenol + S-Adenosylhomocysteine + Hydrogen ion (R04988; PMID 21988831)
2-Octaprenyl-3-methyl-5-hydroxy-6-methoxy-1,4-benzoquinol + S-Adenosylmethionine => S-Adenosylhomocysteine + Hydrogen ion + Ubiquinol-8 (PMID 21988831)
Glycerophosphocholine + Water => Choline + Glycerol 3-phosphate + Hydrogen ion (PMID 21988831)
Glycerylphosphorylethanolamine + Water => Ethanolamine + Glycerol 3-phosphate + Hydrogen ion (PMID 21988831)
Glycerophosphoglycerol + Water => Glycerol + Glycerol 3-phosphate + Hydrogen ion (PMID 21988831)
Glycerophosphoserine + Water => Glycerol 3-phosphate + Hydrogen ion + L-Serine (PMID 21988831)
Sn-Glycero-3-phospho-1-inositol + Water => Glycerol 3-phosphate + Hydrogen ion + Inositol (PMID 21988831)
L-Glutamate + UDP-4-Keto-pyranose <=> alpha-Ketoglutarate + Uridine 5''-diphospho-{beta}-4-deoxy-4-amino-L-arabinose (R07659; PMID 21988831)
Undecaprenyl phosphate + Uridine 5''-diphospho-{beta}-4-deoxy-4-formamido-L-arabinose => Undecaprenyl phosphate-4-amino-4-formyl-L-arabinose + Uridine 5'-diphosphate (PMID 21988831)
NAD + Uridine diphosphate glucuronic acid => Carbon dioxide + NADH + UDP-4-Keto-pyranose (R07658; PMID 21988831)
N10-Formyl-THF + Uridine 5''-diphospho-{beta}-4-deoxy-4-amino-L-arabinose <=> Hydrogen ion + Tetrahydrofolic acid + Uridine 5''-diphospho-{beta}-4-deoxy-4-formamido-L-arabinose (R07660; PMID 21988831)
Water + Undecaprenyl phosphate-4-amino-4-formyl-L-arabinose => Formic acid + undecaprenyl phosphate-4-amino-4-deoxy-L-arabinose (PMID 21988831)
core oligosaccharide lipid A + undecaprenyl phosphate-4-amino-4-deoxy-L-arabinose => 4-Amino-4-deoxy-L-arabinose modified core oligosaccharide lipid A + Undecaprenyl phosphate (PMID 21988831)
Adenosine triphosphate + Coenzyme A + 2-Succinylbenzoate <=> Adenosine monophosphate + Pyrophosphate + 2-Succinylbenzoyl-CoA (R04030; PMID 21988831)
(1R,6R)-6-Hydroxy-2-succinylcyclohexa-2,4-diene-1-carboxylate <=> Water + 2-Succinylbenzoate (R04031; PMID 22102590, 21988831)
Hydrogen ion + 2-Succinylbenzoyl-CoA => 1,4-Dihydroxy-2-naphthoyl-CoA + Water (R07263; PMID 21988831)
2-Succinyl-5-enolpyruvyl-6-hydroxy-3-cyclohexene-1-carboxylate <=> (1R,6R)-6-Hydroxy-2-succinylcyclohexa-2,4-diene-1-carboxylate + Pyruvic acid (R08166; PMID 22102590, 21988831)
alpha-Ketoglutarate + Hydrogen ion + Isochorismate <=> 2-Succinyl-5-enolpyruvyl-6-hydroxy-3-cyclohexene-1-carboxylate + Carbon dioxide (R08165; PMID 21988831)
Phosphate + Propionyl-CoA => Coenzyme A + Propanoyl phosphate (R00921; PMID 21988831)
Dihydroneopterin triphosphate <=> Dihydromonapterin-triphosphate (PMID 21988831)
L-Glutamine + Water + Phosphoribosyl pyrophosphate <=> L-Glutamate + Pyrophosphate + 5-Phosphoribosylamine (R01072; PMID 22102590, 21988831)
Adenosine triphosphate + 7,8-Dihydropteroic acid + L-Glutamate <=> ADP + Dihydrofolic acid + Hydrogen ion + Phosphate (R02237; PMID 21988831)
4-Phospho-D-erythronate + NAD <=> Hydrogen ion + NADH + 2-Oxo-3-hydroxy-4-phosphobutanoic acid (R04210; PMID 22102590, 21988831)
cis-dec-3-enoyl-[acyl-carrier protein] (n-C10:1) + Hydrogen ion + Malonyl-[acyl-carrier protein] => 3 -oxo-cis-dodec-5-enoyl-[acyl-carrier protein] + acyl carrier protein + Carbon dioxide (PMID 21988831)
cis-dodec-5-enoyl-[acyl-carrier protein] (n-C12:1) + Hydrogen ion + Malonyl-[acyl-carrier protein] => 3 -oxo-cis-myristol-7-eoyl-[acyl-carrier protein] + acyl carrier protein + Carbon dioxide (PMID 21988831)
Hydrogen ion + Malonyl-[acyl-carrier protein] + cis-tetradec-7-enoyl-[acyl-carrier protein] (n-C14:1) => 3 -oxo-cis-palm-9-eoyl-[acyl-carrier protein] + acyl carrier protein + Carbon dioxide (PMID 21988831)
Hydrogen ion + Malonyl-[acyl-carrier protein] => Acetyl-ACP + Carbon dioxide (PMID 21988831)
Glutaryl-[acyl-carrier protein] methyl ester + Hydrogen ion + Malonyl-[acyl-carrier protein] => acyl carrier protein + Carbon dioxide + 3 -Oxo-pimeloyl-[acyl-carrier protein] methyl ester (PMID 21988831)
5-O-(1-Carboxyvinyl)-3-phosphoshikimate <=> Chorismate + Phosphate (R01714; PMID 21988831)
Hydrogen ion + Oxalyl-CoA <=> Carbon dioxide + Formyl-CoA (R01908; PMID 22102590, 21988831)
Formyl-CoA + Oxalic acid <=> Formic acid + Oxalyl-CoA (PMID 22102590, 21988831)
cis-hexadec-9-enoyl-[acyl-carrier protein] (n-C16:1) + KDO(2)-lipid IV(A) => acyl carrier protein + KDO(2)-lipid IV(A) with palmitoleoyl (PMID 21988831)
Adenosine triphosphate + D-Glucose => ADP + Glucose 6-phosphate + Hydrogen ion (PMID 22102590, 21988831)
Citric acid <=> Acetic acid + Oxalacetic acid (R00362; PMID 22102590, 21988831)
Adenosine triphosphate + L-Glutamate + tRNA (Glu) => Adenosine monophosphate + L-Glutamyl-tRNA(Glu) + Pyrophosphate (PMID 21988831)
Phosphate + Xanthosine <=> Ribose-1-phosphate + Xanthine (PMID 21988831)
Phosphoenolpyruvic acid + Chitobiose => Diacetylchitobiose-6-phosphate + Pyruvic acid (PMID 21988831)
Adenosine triphosphate + Pyridoxine => ADP + Hydrogen ion + Pyridoxine 5'-phosphate (R01909; PMID 21988831)
Adenosine triphosphate + Pyridoxamine => ADP + Hydrogen ion + Pyridoxamine 5'-phosphate (R02493; PMID 21988831)
N-Acetylmuramic acid 6-phosphate + Water <=> N-Acetyl-D-Glucosamine 6-Phosphate + D-Lactic acid (R08555; PMID 22102590, 21988831)
Coproporphyrin III + 2 Hydrogen ion + Oxygen <=> 2 Carbon dioxide + 2 Water + Protoporphyrinogen IX (R03220; PMID 21988831)
L-Malic acid + NADP => Carbon dioxide + NADPH + Pyruvic acid (R00216; PMID 22102590, 21988831)
Guanosine diphosphate mannose + Water => Guanosine monophosphate + 2 Hydrogen ion + D-Mannose 1-phosphate (PMID 21988831)
Water + N-Succinyl-L,L-2,6-diaminopimelate <=> Diaminopimelic acid + Succinic acid (R02734; PMID 21988831)
5-Amino-1-(5-phospho-D-ribosyl)imidazole-4-carboxylate + L-Aspartic acid + Adenosine triphosphate <=> SAICAR + ADP + Hydrogen ion + Phosphate (R04591; PMID 21988831)
L-Aspartate-semialdehyde + Pyruvic acid => 2,3-Dihydrodipicolinic acid + Hydrogen ion + 2 Water (R02292; PMID 21988831)
Phosphoribosyl pyrophosphate + Uracil <=> Pyrophosphate + Uridine 5'-monophosphate (R00966; PMID 22102590, 21988831)
Adenosine triphosphate + Phosphoribosylformylglycineamidine <=> ADP + 5-Aminoimidazole ribonucleotide + 2 Hydrogen ion + Phosphate (R04208; PMID 21988831)
N10-Formyl-THF + Glycineamideribotide <=> 5'-Phosphoribosyl-N-formylglycineamide + Hydrogen ion + Tetrahydrofolic acid (R04325; PMID 21988831)
Adenosine triphosphate + Phosphate <=> ADP + Pyrophosphate (PMID 21988831)
Adenosine triphosphate + Pyrophosphate <=> ADP + Triphosphate (PMID 21988831)
Adenosine triphosphate + L-Glutamine + Water + Xanthylic acid => Adenosine monophosphate + L-Glutamate + Guanosine monophosphate + 2 Hydrogen ion + Pyrophosphate (R01231; PMID 22102590, 21988831)
Water + Inosinic acid + NAD <=> Hydrogen ion + NADH + Xanthylic acid (R01130; PMID 22102590, 21988831)
Adenosine triphosphate + L-Histidine + tRNA(His) <=> Adenosine monophosphate + L-Histidyl-tRNA(His) + Pyrophosphate (R03655; PMID 21988831)
Hydrogen cyanide + 3-Mercaptopyruvic acid + Cyanide <=> Hydrogen ion + Pyruvic acid + Thiocyanate (R03106; PMID 22102590, 21988831)
FADH2 + 2 Hydrogen ion + IscU with two bound [2Fe-2S] clusters => FAD + IscU with bound [4Fe-4S] cluster (PMID 21988831)
L-Cysteine + IscS sulfur acceptor protein => L-Alanine + IscS with bound sulfur (PMID 21988831)
Water + Myo-inositol 1-phosphate => Inositol + Phosphate (R01185; PMID 21988831)